1-20:0-2-18:2-phosphatidylethanolamine (cpd25220) in ModelSEED biochemistry

formula C43H82NO8P, charge 0, mass 771.0; SMILES CCCCC/C=C\C/C=C\CCCCCCCC(=O)O[C@H](COC(=O)CCCCCCCCCCCCCCCCCCC)COP(=O)([O-])OCC[NH3+]; InChIKey CLPMAPXZURYSNH-CNBLIUODSA-N

Synonyms: 1-eicosanoyl-2-(9Z,12Z-octadecadienoyl)-sn-glycero-3-phosphoethanolamine; 1-icosanoyl-2-(9Z,12Z-octadecadienoyl)-sn-glycero-3-phosphoethanolamine; 20:0-18:2-PE; phosphatidylethanolamine (1-20:0-2-18:2)

MetaCyc CPD-8383

Formed in:
- H2O [inside] + ATP [inside] + 1-20:0-2-18:2-phosphatidylethanolamine [inside] => ADP [inside] + Phosphate [inside] + H+ [inside] + 1-20:0-2-18:2-phosphatidylethanolamine [outside] (rxn18311, EC 3.6.3.1)
- H+ + 1-20:0-2-18:2-phosphatidylserine => CO2 + 1-20:0-2-18:2-phosphatidylethanolamine (rxn36969, EC 4.1.1.65)
Consumed in:
- L-Serine + 1-20:0-2-18:2-phosphatidylethanolamine <=> Aminoethanol + 1-20:0-2-18:2-phosphatidylserine (rxn23686, EC 2.7.8.29)